ITGAD: pathway-derived functional interactions
Reactome functional interaction network. Organism: Homo sapiens.

ITGAD acts on [catalysis, same complex] FYN.
ITGAD is acted on by [catalysis, same complex, shared input] PTK2, PTK2B.
ITGAD is acted on by [expression control] SP3.
ITGAD is functionally linked, without direction, to [same complex, shared input] ACTB, ACTBL2, ACTG1, ACTN1, ACTN2, ACTN4, CAV1, COL10A1, COL11A1, COL11A2, COL12A1, COL13A1, COL14A1, COL15A1, COL16A1, COL17A1, COL1A1, COL1A2, COL20A1, COL27A1, COL2A1, COL3A1, COL4A1, COL4A2, COL4A3, COL4A4, COL4A5, COL4A6, COL5A1, COL5A2, COL5A3, COL6A1, COL6A2, COL6A3, COL8A1, COL8A2, COL9A1, COL9A2, COL9A3, FGA, FGB, FGG, FLNA, FLNB, FN1, LAMA1, LAMA2, LAMA3, LAMA4, LAMA5, LAMB1, LAMB2, LAMB3, LAMB4, LAMC1, LAMC2, LAMC3, NTN4, VCAM1, VCL.
ITGAD is functionally linked, without direction, to [same complex] ITGB1, ITGB2, ITGB4, ITGB5, ITGB6, ITGB7, ITGB8, ITGBL1.
ITGAD is functionally linked, without direction, to [shared input] ICAM3, LIMS1, PARVA, PARVB.